MNXR137525: keto-ylation-2-for-keto-meroacid-1

Reaction: NADH (MNXM10) + keto-meroacid-3-ACP (MNXM8813) = cis-39-C57oyl-ACP (MNXM8428) + NAD(+) (MNXM8)
Not balanced or not checked.

The same reaction in each source database:
- ModelSEED rxn13483 (keto-ylation-2-for-keto-meroacid-1; KET2KMER1): NAD + cis-39-C57oyl-ACP = NADH + H+ + keto-meroacid-3-ACP
